Measured equilibrium constants and enthalpies of enzyme-catalysed reactions
L-leucine(aq) = D-leucine(aq)
  Soda K.; Osumi T.; Agric. Biol. Chem.; 31 1097 (1967). Method: manometry and enzymatic assay. Buffer: diphosphate (0.03 mol dm-3).
  - K' 1, T 310.15 K, pH 8.3, rating B

Thermodynamics of the reactions of amino-acid racemase (EC 5.1.1.10), NIST TECRDB.